Folic Acid (part 8 of 43)
Mus musculus, Comparative Toxicogenomics Database, MeSH D005492

- pyrazolanthrone promotes the reaction [6,7-dimethyl-2-(2E)-3-(1-methyl-2-phenyl-1H-pyrrolo(2,3-b)pyridin-3-yl-prop-2-enoyl)-1,2,3,4-tetrahydroisoquinoline hydrochloride inhibits the reaction [Folic Acid results in decreased expression of CDH1 protein]] (PMID 31447676)
- trichostatin A inhibits the reaction [Folic Acid results in decreased expression of CDH1 mRNA] (PMID 39617304)
- trichostatin A inhibits the reaction [Folic Acid results in decreased expression of CDH1 protein] (PMID 39617304)
- Folic Acid inhibits the reaction [1,2-Dimethylhydrazine results in increased expression of CDH13 mRNA] (PMID 22206623)
- [Methionine deficiency co-treated with Choline deficiency co-treated with Folic Acid deficiency] results in increased methylation of CDH22 gene (PMID 20938992)
- CYBB mutant form inhibits the reaction [Folic Acid deficiency results in decreased expression of CDH3 protein] (PMID 21647593)
- CYBB mutant form inhibits the reaction [[Folic Acid deficiency results in increased abundance of Homocysteine] which results in decreased expression of CDH3 mRNA] (PMID 21647593)
- CYBB mutant form inhibits the reaction [[Folic Acid deficiency results in increased abundance of Homocysteine] which results in decreased expression of CDH3 protein] (PMID 21647593)
- [Folic Acid deficiency results in increased abundance of Homocysteine] which results in decreased expression of CDH3 mRNA (PMID 21647593)
- [Folic Acid deficiency results in increased abundance of Homocysteine] which results in decreased expression of CDH3 protein (PMID 21647593)
- [Methionine deficiency co-treated with Choline deficiency co-treated with Folic Acid deficiency] results in increased methylation of CDH4 gene (PMID 20938992)
- [Methionine deficiency co-treated with Choline deficiency co-treated with Folic Acid deficiency] results in increased methylation of CDH7 gene (PMID 20938992)
- [Methionine deficiency co-treated with Choline deficiency co-treated with Folic Acid deficiency] results in increased methylation of CDH8 gene (PMID 20938992)
- [1,2-Dimethylhydrazine co-treated with Folic Acid] results in increased expression of CDHR2 mRNA (PMID 22206623)
- [Methionine co-treated with Choline co-treated with Folic Acid co-treated with Betaine co-treated with Vitamin B 12 co-treated with Zinc co-treated with Phenobarbital] results in increased expression of CDK1 mRNA (PMID 33549593)
- [Methionine deficiency co-treated with Choline deficiency co-treated with Folic Acid deficiency] results in increased expression of CDK1 mRNA (PMID 20938992)
- Folic Acid inhibits the reaction [1,2-Dimethylhydrazine results in increased expression of CDK10 mRNA] (PMID 22206623)
- [Methionine deficiency co-treated with Choline deficiency co-treated with Folic Acid deficiency] results in increased expression of CDK14 mRNA (PMID 20938992)
- [1,2-Dimethylhydrazine co-treated with Folic Acid] results in decreased expression of CDK18 mRNA (PMID 22206623)
- [1,2-Dimethylhydrazine co-treated with Folic Acid] results in decreased expression of CDK19 mRNA (PMID 22206623)
- [Methionine deficiency co-treated with Choline deficiency co-treated with Folic Acid deficiency] results in decreased methylation of CDK2 gene (PMID 20938992)
- [Methionine deficiency co-treated with Choline deficiency co-treated with Folic Acid deficiency] results in decreased methylation of CDK20 gene (PMID 20938992)
- Folic Acid inhibits the reaction [1,2-Dimethylhydrazine results in increased expression of CDK2AP1 mRNA] (PMID 22206623)
- [1,2-Dimethylhydrazine co-treated with Folic Acid] results in increased expression of CDK4 mRNA (PMID 22206623)
- Folic Acid inhibits the reaction [sodium arsenite results in decreased phosphorylation of CDK4 protein] (PMID 39720976)
- Folic Acid inhibits the reaction [1,2-Dimethylhydrazine results in increased expression of CDK5 mRNA] (PMID 22206623)
- Folic Acid inhibits the reaction [sodium arsenite results in decreased phosphorylation of CDK6 protein] (PMID 39720976)
- [Methionine deficiency co-treated with Choline deficiency co-treated with Folic Acid deficiency] results in increased methylation of CDK6 gene (PMID 20938992)
- Folic Acid inhibits the reaction [1,2-Dimethylhydrazine results in increased expression of CDK9 mRNA] (PMID 22206623)
- [1,2-Dimethylhydrazine co-treated with Folic Acid] results in decreased expression of CDKAL1 mRNA (PMID 22206623)
- [Methionine deficiency co-treated with Choline deficiency co-treated with Folic Acid deficiency] results in increased methylation of CDKAL1 gene (PMID 20938992)
- [Methionine deficiency co-treated with Choline deficiency co-treated with Folic Acid deficiency] results in decreased methylation of CDKL2 gene (PMID 20938992)
- [Methionine deficiency co-treated with Choline deficiency co-treated with Folic Acid deficiency] results in increased expression of CDKL3 mRNA (PMID 20938992)
- [1,2-Dimethylhydrazine co-treated with Folic Acid] results in decreased expression of CDKN1A mRNA (PMID 22206623)
- [Choline deficiency co-treated with Folic Acid deficiency co-treated with Methionine deficiency] results in increased expression of CDKN1A mRNA (PMID 29127188)
- Folic Acid inhibits the reaction [sodium arsenite results in increased expression of CDKN1A protein] (PMID 39720976)
- [Methionine deficiency co-treated with Choline deficiency co-treated with Folic Acid deficiency] results in increased expression of CDKN1A mRNA (PMID 20938992)
- Sorafenib promotes the reaction [Folic Acid inhibits the reaction [sodium arsenite results in increased expression of CDKN1A protein]] (PMID 39720976)
- Folic Acid inhibits the reaction [1,2-Dimethylhydrazine results in decreased expression of CDKN1B mRNA] (PMID 22206623)
- [Methionine deficiency co-treated with Choline deficiency co-treated with Folic Acid deficiency] results in decreased methylation of CDKN1B gene (PMID 20938992)
- [Methionine deficiency co-treated with Choline deficiency co-treated with Folic Acid deficiency] results in increased expression of CDKN1C mRNA (PMID 20938992)
- [1,2-Dimethylhydrazine co-treated with Folic Acid] results in decreased expression of CDKN2B mRNA (PMID 22206623)
- [1,2-Dimethylhydrazine co-treated with Folic Acid] results in decreased expression of CDKN2C mRNA (PMID 22206623)
- [Methionine deficiency co-treated with Choline deficiency co-treated with Folic Acid deficiency] results in increased expression of CDKN2C mRNA (PMID 20938992)
- [Methionine deficiency co-treated with Choline deficiency co-treated with Folic Acid deficiency] results in increased expression of CDKN3 mRNA (PMID 20938992)
- [1,2-Dimethylhydrazine co-treated with Folic Acid] results in decreased expression of CDO1 mRNA (PMID 22206623)
- [Methionine deficiency co-treated with Choline deficiency co-treated with Folic Acid deficiency] results in decreased methylation of CDO1 gene (PMID 20938992)
- [1,2-Dimethylhydrazine co-treated with Folic Acid] results in decreased expression of CDPF1 mRNA (PMID 22206623)
- [Methionine deficiency co-treated with Choline deficiency co-treated with Folic Acid deficiency] results in increased expression of CDR2 mRNA (PMID 20938992)
- [Methionine deficiency co-treated with Choline deficiency co-treated with Folic Acid deficiency] results in increased methylation of CDR2 gene (PMID 20938992)
- Folic Acid inhibits the reaction [1,2-Dimethylhydrazine results in increased expression of CDR2L mRNA] (PMID 22206623)
- [Methionine deficiency co-treated with Choline deficiency co-treated with Folic Acid deficiency] results in decreased expression of CDS2 mRNA (PMID 20938992)
- [1,2-Dimethylhydrazine co-treated with Folic Acid] results in decreased expression of CDT1 mRNA (PMID 22206623)
- [1,2-Dimethylhydrazine co-treated with Folic Acid] results in increased expression of CDX1 mRNA (PMID 22206623)
- [1,2-Dimethylhydrazine co-treated with Folic Acid] results in decreased expression of CDX2 mRNA (PMID 22206623)
- [Methionine deficiency co-treated with Choline deficiency co-treated with Folic Acid deficiency] results in increased methylation of CDX2 gene (PMID 20938992)
- [Methionine deficiency co-treated with Choline deficiency co-treated with Folic Acid deficiency] results in decreased methylation of CDYL gene (PMID 20938992)
- Folic Acid inhibits the reaction [1,2-Dimethylhydrazine results in increased expression of CEBPA mRNA] (PMID 22206623)
- [Methionine deficiency co-treated with Choline deficiency co-treated with Folic Acid deficiency] results in decreased methylation of CEBPA gene (PMID 20938992)
- [1,2-Dimethylhydrazine co-treated with Folic Acid] results in increased expression of CEBPB mRNA (PMID 22206623)
- [Choline deficiency co-treated with Folic Acid deficiency] inhibits the reaction [CEBPB protein binds to MAT1A promoter] (PMID 23439872)
- [Choline deficiency co-treated with Folic Acid deficiency] inhibits the reaction [CEBPB protein binds to MTHFD1 promoter] (PMID 23439872)
- [Choline deficiency co-treated with Folic Acid deficiency] results in decreased expression of CEBPB protein (PMID 23439872)
- [Methionine deficiency co-treated with Choline deficiency co-treated with Folic Acid deficiency] results in decreased expression of CEBPB protein (PMID 20548288)
- [[Methionine deficiency co-treated with Choline deficiency co-treated with Folic Acid deficiency] results in increased expression of MIR155 mRNA] which results in decreased expression of CEBPB protein (PMID 20548288)
- [1,2-Dimethylhydrazine co-treated with Folic Acid] results in decreased expression of CEBPD mRNA (PMID 22206623)
- [1,2-Dimethylhydrazine co-treated with Folic Acid] results in decreased expression of CEBPZOS mRNA (PMID 22206623)
- [Methionine deficiency co-treated with Choline deficiency co-treated with Folic Acid deficiency] results in decreased expression of CECR2 mRNA (PMID 20938992)
- [1,2-Dimethylhydrazine co-treated with Folic Acid] results in decreased expression of CELA1 mRNA (PMID 22206623)
- [Methionine deficiency co-treated with Choline deficiency co-treated with Folic Acid deficiency] results in increased expression of CELA1 mRNA (PMID 20938992)
- [1,2-Dimethylhydrazine co-treated with Folic Acid] results in decreased expression of CELF1 mRNA (PMID 22206623)
- [1,2-Dimethylhydrazine co-treated with Folic Acid] results in increased expression of CELF2 mRNA (PMID 22206623)
- [Methionine deficiency co-treated with Choline deficiency co-treated with Folic Acid deficiency] results in increased methylation of CELF4 gene (PMID 20938992)
- [Methionine deficiency co-treated with Choline deficiency co-treated with Folic Acid deficiency] results in decreased methylation of CELF6 gene (PMID 20938992)
- [1,2-Dimethylhydrazine co-treated with Folic Acid] results in decreased expression of CELSR1 mRNA (PMID 22206623)
- [Methionine deficiency co-treated with Choline deficiency co-treated with Folic Acid deficiency] results in increased methylation of CELSR1 gene (PMID 20938992)
- [Methionine deficiency co-treated with Choline deficiency co-treated with Folic Acid deficiency] results in decreased methylation of CELSR2 gene (PMID 20938992)
- [Methionine deficiency co-treated with Choline deficiency co-treated with Folic Acid deficiency] results in decreased expression of CELSR3 mRNA (PMID 20938992)
- [Methionine deficiency co-treated with Choline deficiency co-treated with Folic Acid deficiency] results in increased methylation of and results in decreased expression of CELSR3 (PMID 20938992)
- [Methionine deficiency co-treated with Choline deficiency co-treated with Folic Acid deficiency] results in increased methylation of CELSR3 gene (PMID 20938992)
- [Methionine deficiency co-treated with Choline deficiency co-treated with Folic Acid deficiency] results in decreased methylation of CEMIP2 gene (PMID 20938992)
- [Methionine deficiency co-treated with Choline deficiency co-treated with Folic Acid deficiency] results in decreased methylation of CENPA gene (PMID 20938992)
- Folic Acid inhibits the reaction [1,2-Dimethylhydrazine results in increased expression of CENPB mRNA] (PMID 22206623)
- [Methionine deficiency co-treated with Choline deficiency co-treated with Folic Acid deficiency] results in increased expression of CENPE mRNA (PMID 20938992)
- [Methionine deficiency co-treated with Choline deficiency co-treated with Folic Acid deficiency] results in increased expression of CENPF mRNA (PMID 20938992)
- [Methionine deficiency co-treated with Choline deficiency co-treated with Folic Acid deficiency] results in increased expression of CENPH mRNA (PMID 20938992)
- [Methionine deficiency co-treated with Choline deficiency co-treated with Folic Acid deficiency] results in decreased methylation of CENPN gene (PMID 20938992)
- [1,2-Dimethylhydrazine co-treated with Folic Acid] results in decreased expression of CENPX mRNA (PMID 22206623)
- [Methionine deficiency co-treated with Choline deficiency co-treated with Folic Acid deficiency] results in increased expression of CEP112 mRNA (PMID 20938992)
- [1,2-Dimethylhydrazine co-treated with Folic Acid] results in decreased expression of CEP164 mRNA (PMID 22206623)
- [Methionine deficiency co-treated with Choline deficiency co-treated with Folic Acid deficiency] results in increased expression of CEP170 mRNA (PMID 20938992)
- [1,2-Dimethylhydrazine co-treated with Folic Acid] results in increased expression of CEP170B mRNA (PMID 22206623)
- [1,2-Dimethylhydrazine co-treated with Folic Acid] results in decreased expression of CEP19 mRNA (PMID 22206623)
- [1,2-Dimethylhydrazine co-treated with Folic Acid] results in decreased expression of CEP250 mRNA (PMID 22206623)
- [1,2-Dimethylhydrazine co-treated with Folic Acid] results in increased expression of CEP43 mRNA (PMID 22206623)
- [Methionine deficiency co-treated with Choline deficiency co-treated with Folic Acid deficiency] results in increased expression of CEP55 mRNA (PMID 20938992)
- [1,2-Dimethylhydrazine co-treated with Folic Acid] results in decreased expression of CEP63 mRNA (PMID 22206623)
- [1,2-Dimethylhydrazine co-treated with Folic Acid] results in decreased expression of CEP83 mRNA (PMID 22206623)
- [1,2-Dimethylhydrazine co-treated with Folic Acid] results in decreased expression of CEP89 mRNA (PMID 22206623)
- [1,2-Dimethylhydrazine co-treated with Folic Acid] results in increased expression of CEP95 mRNA (PMID 22206623)
- [Methionine deficiency co-treated with Choline deficiency co-treated with Folic Acid deficiency] results in decreased methylation of CEP95 gene (PMID 20938992)
- [Methionine deficiency co-treated with Choline deficiency co-treated with Folic Acid deficiency] results in decreased methylation of CERKL gene (PMID 20938992)
- [1,2-Dimethylhydrazine co-treated with Folic Acid] results in decreased expression of CERS2 mRNA (PMID 22206623)
- [Methionine deficiency co-treated with Choline deficiency co-treated with Folic Acid deficiency] results in decreased methylation of CERS5 gene (PMID 20938992)
- [Methionine co-treated with Choline co-treated with Folic Acid co-treated with Betaine co-treated with Vitamin B 12 co-treated with Zinc co-treated with Phenobarbital] results in increased expression of CES2C mRNA (PMID 33549593)
- [1,2-Dimethylhydrazine co-treated with Folic Acid] results in decreased expression of CES2E mRNA (PMID 22206623)
- [1,2-Dimethylhydrazine co-treated with Folic Acid] results in increased expression of CETN2 mRNA (PMID 22206623)
- [1,2-Dimethylhydrazine co-treated with Folic Acid] results in decreased expression of CETN3 mRNA (PMID 22206623)
- [Methionine deficiency co-treated with Choline deficiency co-treated with Folic Acid deficiency] results in increased methylation of CETN3 gene (PMID 20938992)
- [Methionine deficiency co-treated with Choline deficiency co-treated with Folic Acid deficiency] results in increased expression of CETN4 mRNA (PMID 20938992)
- [1,2-Dimethylhydrazine co-treated with Folic Acid] results in decreased expression of CFAP20 mRNA (PMID 22206623)
- [1,2-Dimethylhydrazine co-treated with Folic Acid] results in decreased expression of CFAP298 mRNA (PMID 22206623)
- [1,2-Dimethylhydrazine co-treated with Folic Acid] results in decreased expression of CFB mRNA (PMID 22206623)
- [1,2-Dimethylhydrazine co-treated with Folic Acid] results in decreased expression of CFDP1 mRNA (PMID 22206623)
- [Methionine deficiency co-treated with Choline deficiency co-treated with Folic Acid deficiency] results in decreased methylation of CFDP1 gene (PMID 20938992)
- Folic Acid inhibits the reaction [1,2-Dimethylhydrazine results in decreased expression of CFHR2 mRNA] (PMID 22206623)
- Folic Acid inhibits the reaction [1,2-Dimethylhydrazine results in decreased expression of CFL2 mRNA] (PMID 22206623)
- Folic Acid inhibits the reaction [1,2-Dimethylhydrazine results in decreased expression of CFLAR mRNA] (PMID 22206623)
- [Methionine deficiency co-treated with Choline deficiency co-treated with Folic Acid deficiency] results in decreased methylation of CFLAR gene (PMID 20938992)
- [Methionine deficiency co-treated with Choline deficiency co-treated with Folic Acid deficiency] results in increased expression of CFTR mRNA (PMID 20938992)
- [Methionine deficiency co-treated with Choline deficiency co-treated with Folic Acid deficiency] results in increased methylation of CGGBP1 gene (PMID 20938992)
- [Methionine deficiency co-treated with Choline deficiency co-treated with Folic Acid deficiency] results in decreased expression of CGNL1 mRNA (PMID 20938992)
- [1,2-Dimethylhydrazine co-treated with Folic Acid] results in decreased expression of CGREF1 mRNA (PMID 22206623)
- [Methionine deficiency co-treated with Choline deficiency co-treated with Folic Acid deficiency] results in increased expression of CGREF1 mRNA (PMID 20938992)
- [Methionine deficiency co-treated with Choline deficiency co-treated with Folic Acid deficiency] results in decreased methylation of CHAC1 gene (PMID 20938992)
- [1,2-Dimethylhydrazine co-treated with Folic Acid] results in decreased expression of CHAC2 mRNA (PMID 22206623)
- [1,2-Dimethylhydrazine co-treated with Folic Acid] results in decreased expression of CHAF1B mRNA (PMID 22206623)
- [1,2-Dimethylhydrazine co-treated with Folic Acid] results in decreased expression of CHCHD1 mRNA (PMID 22206623)
- [1,2-Dimethylhydrazine co-treated with Folic Acid] results in decreased expression of CHCHD10 mRNA (PMID 22206623)
- [Methionine deficiency co-treated with Choline deficiency co-treated with Folic Acid deficiency] results in increased methylation of CHCHD10 gene (PMID 20938992)
- [1,2-Dimethylhydrazine co-treated with Folic Acid] results in decreased expression of CHCHD2 mRNA (PMID 22206623)
- [1,2-Dimethylhydrazine co-treated with Folic Acid] results in decreased expression of CHCHD3 mRNA (PMID 22206623)
- [1,2-Dimethylhydrazine co-treated with Folic Acid] results in decreased expression of CHCHD4 mRNA (PMID 22206623)
- [Methionine deficiency co-treated with Choline deficiency co-treated with Folic Acid deficiency] results in decreased methylation of CHCHD4 gene (PMID 20938992)
- [1,2-Dimethylhydrazine co-treated with Folic Acid] results in decreased expression of CHCHD5 mRNA (PMID 22206623)
- [1,2-Dimethylhydrazine co-treated with Folic Acid] results in decreased expression of CHCHD6 mRNA (PMID 22206623)
- [1,2-Dimethylhydrazine co-treated with Folic Acid] results in decreased expression of CHCHD7 mRNA (PMID 22206623)
- [Methionine deficiency co-treated with Choline deficiency co-treated with Folic Acid deficiency] results in increased methylation of CHCHD7 gene (PMID 20938992)
- [Methionine deficiency co-treated with Choline deficiency co-treated with Folic Acid deficiency] results in increased expression of CHD1L mRNA (PMID 20938992)
- [1,2-Dimethylhydrazine co-treated with Folic Acid] results in increased expression of CHD3 mRNA (PMID 22206623)
- [Methionine deficiency co-treated with Choline deficiency co-treated with Folic Acid deficiency] results in increased expression of CHEK1 mRNA (PMID 20938992)
- [Methionine deficiency co-treated with Choline deficiency co-treated with Folic Acid deficiency] results in decreased methylation of CHEK2 gene (PMID 20938992)
- [1,2-Dimethylhydrazine co-treated with Folic Acid] results in decreased expression of CHERP mRNA (PMID 22206623)
- [Methionine deficiency co-treated with Choline deficiency co-treated with Folic Acid deficiency] results in decreased expression of CHES1 mRNA (PMID 20938992)
- [1,2-Dimethylhydrazine co-treated with Folic Acid] results in increased expression of CHFR mRNA (PMID 22206623)
- [1,2-Dimethylhydrazine co-treated with Folic Acid] results in decreased expression of CHGA mRNA (PMID 22206623)
- [1,2-Dimethylhydrazine co-treated with Folic Acid] results in decreased expression of CHGB mRNA (PMID 22206623)
- [Methionine deficiency co-treated with Choline deficiency co-treated with Folic Acid deficiency] results in increased expression of CHGB mRNA (PMID 20938992)
- [Methionine deficiency co-treated with Choline deficiency co-treated with Folic Acid deficiency] results in decreased expression of CHIC1 mRNA (PMID 20938992)
- [1,2-Dimethylhydrazine co-treated with Folic Acid] results in decreased expression of CHIC2 mRNA (PMID 22206623)
- [Methionine deficiency co-treated with Choline deficiency co-treated with Folic Acid deficiency] results in increased expression of CHIL3 mRNA (PMID 20938992)
- [Methionine deficiency co-treated with Choline deficiency co-treated with Folic Acid deficiency] results in increased expression of CHIL4 mRNA (PMID 20938992)
- [Choline deficiency co-treated with Folic Acid deficiency co-treated with Methionine deficiency] results in increased expression of CHKA mRNA (PMID 29127188)
- [1,2-Dimethylhydrazine co-treated with Folic Acid] results in decreased expression of CHMP1A mRNA (PMID 22206623)
- [1,2-Dimethylhydrazine co-treated with Folic Acid] results in decreased expression of CHMP1B mRNA (PMID 22206623)
- [1,2-Dimethylhydrazine co-treated with Folic Acid] results in decreased expression of CHMP2A mRNA (PMID 22206623)
- [Methionine deficiency co-treated with Choline deficiency co-treated with Folic Acid deficiency] results in increased methylation of CHMP2A gene (PMID 20938992)
- [1,2-Dimethylhydrazine co-treated with Folic Acid] results in decreased expression of CHMP2B mRNA (PMID 22206623)
- [1,2-Dimethylhydrazine co-treated with Folic Acid] results in decreased expression of CHMP4B mRNA (PMID 22206623)
- [Methionine deficiency co-treated with Choline deficiency co-treated with Folic Acid deficiency] results in increased methylation of CHMP4B gene (PMID 20938992)
- [1,2-Dimethylhydrazine co-treated with Folic Acid] results in decreased expression of CHMP5 mRNA (PMID 22206623)
- [1,2-Dimethylhydrazine co-treated with Folic Acid] results in decreased expression of CHMP7 mRNA (PMID 22206623)
- [Methionine deficiency co-treated with Choline deficiency co-treated with Folic Acid deficiency] results in increased expression of CHN2 mRNA (PMID 20938992)
- Folic Acid inhibits the reaction [1,2-Dimethylhydrazine results in decreased expression of CHP1 mRNA] (PMID 22206623)
- [Methionine deficiency co-treated with Choline deficiency co-treated with Folic Acid deficiency] results in decreased expression of CHPT1 mRNA (PMID 20938992)
- Folic Acid inhibits the reaction [1,2-Dimethylhydrazine results in increased expression of CHRAC1 mRNA] (PMID 22206623)
- [Methionine deficiency co-treated with Choline deficiency co-treated with Folic Acid deficiency] results in increased expression of CHRNB1 mRNA (PMID 20938992)
- [1,2-Dimethylhydrazine co-treated with Folic Acid] results in increased expression of CHST1 mRNA (PMID 22206623)
- [Methionine deficiency co-treated with Choline deficiency co-treated with Folic Acid deficiency] results in increased expression of CHST11 mRNA (PMID 20938992)
- [1,2-Dimethylhydrazine co-treated with Folic Acid] results in decreased expression of CHST14 mRNA (PMID 22206623)
- [1,2-Dimethylhydrazine co-treated with Folic Acid] results in decreased expression of CHST15 mRNA (PMID 22206623)
- [1,2-Dimethylhydrazine co-treated with Folic Acid] results in increased expression of CHST3 mRNA (PMID 22206623)
- [Methionine deficiency co-treated with Choline deficiency co-treated with Folic Acid deficiency] results in increased methylation of CHST3 gene (PMID 20938992)
- [Methionine deficiency co-treated with Choline deficiency co-treated with Folic Acid deficiency] results in increased methylation of CHST5 gene (PMID 20938992)
- [Methionine deficiency co-treated with Choline deficiency co-treated with Folic Acid deficiency] results in increased expression of CHST8 mRNA (PMID 20938992)
- [Methionine deficiency co-treated with Choline deficiency co-treated with Folic Acid deficiency] results in increased methylation of CHST8 gene (PMID 20938992)
- Folic Acid inhibits the reaction [1,2-Dimethylhydrazine results in increased expression of CHSY1 mRNA] (PMID 22206623)
- [Methionine deficiency co-treated with Choline deficiency co-treated with Folic Acid deficiency] results in decreased methylation of CHSY1 gene (PMID 20938992)
- [Methionine deficiency co-treated with Choline deficiency co-treated with Folic Acid deficiency] results in increased methylation of CHSY3 gene (PMID 20938992)
- [Methionine deficiency co-treated with Choline deficiency co-treated with Folic Acid deficiency] results in increased expression of CHTF18 mRNA (PMID 20938992)
- [1,2-Dimethylhydrazine co-treated with Folic Acid] results in increased expression of CHTF8 mRNA (PMID 22206623)
- [1,2-Dimethylhydrazine co-treated with Folic Acid] results in decreased expression of CHTOP mRNA (PMID 22206623)
- Folic Acid inhibits the reaction [1,2-Dimethylhydrazine results in decreased expression of CHUK mRNA] (PMID 22206623)
- [1,2-Dimethylhydrazine co-treated with Folic Acid] results in decreased expression of CHURC1 mRNA (PMID 22206623)
- [Methionine deficiency co-treated with Choline deficiency co-treated with Folic Acid deficiency] results in decreased methylation of CHURC1 gene (PMID 20938992)
- [1,2-Dimethylhydrazine co-treated with Folic Acid] results in decreased expression of CIAO1 mRNA (PMID 22206623)
- [1,2-Dimethylhydrazine co-treated with Folic Acid] results in decreased expression of CIAO2A mRNA (PMID 22206623)
- [1,2-Dimethylhydrazine co-treated with Folic Acid] results in decreased expression of CIAO2B mRNA (PMID 22206623)
- [1,2-Dimethylhydrazine co-treated with Folic Acid] results in decreased expression of CIAO3 mRNA (PMID 22206623)
- [1,2-Dimethylhydrazine co-treated with Folic Acid] results in increased expression of CIAPIN1 mRNA (PMID 22206623)
- [Methionine deficiency co-treated with Choline deficiency co-treated with Folic Acid deficiency] results in increased methylation of CIAPIN1 gene (PMID 20938992)
- [1,2-Dimethylhydrazine co-treated with Folic Acid] results in decreased expression of CIBAR1 mRNA (PMID 22206623)
- [Choline deficiency co-treated with Folic Acid deficiency co-treated with Methionine deficiency] results in increased expression of CIDEA mRNA (PMID 29127188)
- [1,2-Dimethylhydrazine co-treated with Folic Acid] results in decreased expression of CILK1 mRNA (PMID 22206623)
- [Methionine deficiency co-treated with Choline deficiency co-treated with Folic Acid deficiency] results in increased methylation of CILP2 gene (PMID 20938992)
- [1,2-Dimethylhydrazine co-treated with Folic Acid] results in decreased expression of CIPC mRNA (PMID 22206623)
- [1,2-Dimethylhydrazine co-treated with Folic Acid] results in decreased expression of CISD1 mRNA (PMID 22206623)
- [1,2-Dimethylhydrazine co-treated with Folic Acid] results in decreased expression of CISD3 mRNA (PMID 22206623)
- [Methionine deficiency co-treated with Choline deficiency co-treated with Folic Acid deficiency] results in decreased methylation of CISD3 gene (PMID 20938992)
- [Methionine deficiency co-treated with Choline deficiency co-treated with Folic Acid deficiency] results in decreased methylation of CITED1 gene (PMID 20938992)
- [1,2-Dimethylhydrazine co-treated with Folic Acid] results in decreased expression of CITED2 mRNA (PMID 22206623)
- [1,2-Dimethylhydrazine co-treated with Folic Acid] results in decreased expression of CITED4 mRNA (PMID 22206623)
- [Methionine deficiency co-treated with Choline deficiency co-treated with Folic Acid deficiency] results in increased expression of CITED4 mRNA (PMID 20938992)
- [Methionine deficiency co-treated with Choline deficiency co-treated with Folic Acid deficiency] results in increased expression of CKAP2 mRNA (PMID 20938992)
- [Methionine deficiency co-treated with Choline deficiency co-treated with Folic Acid deficiency] results in increased expression of CKAP2L mRNA (PMID 20938992)
- [Methionine deficiency co-treated with Choline deficiency co-treated with Folic Acid deficiency] results in increased expression of CKB mRNA (PMID 20938992)
- [Methionine deficiency co-treated with Choline deficiency co-treated with Folic Acid deficiency] results in increased expression of CKLF mRNA (PMID 20938992)
- Folic Acid inhibits the reaction [1,2-Dimethylhydrazine results in increased expression of CKS1B mRNA] (PMID 22206623)
- [Methionine deficiency co-treated with Choline deficiency co-treated with Folic Acid deficiency] results in increased expression of CLCA2 mRNA (PMID 20938992)
- [1,2-Dimethylhydrazine co-treated with Folic Acid] results in decreased expression of CLCA3B mRNA (PMID 22206623)
- [Methionine co-treated with Choline co-treated with Folic Acid co-treated with Betaine co-treated with Vitamin B 12 co-treated with Zinc co-treated with Phenobarbital] results in increased expression of CLCF1 mRNA (PMID 33549593)
- [Methionine deficiency co-treated with Choline deficiency co-treated with Folic Acid deficiency] results in increased expression of CLCF1 mRNA (PMID 20938992)
